Causal activity model. Organism: Mus musculus.

1. activity of condensin complex (made of Ncapd3, Ncapg2, Ncaph2, Smc2, Smc4) [mutant phenotype: PMID 25474630]
   part of: mitotic chromosome condensation (part of mitotic sister chromatid segregation (part of cerebral cortex development; occurs in neuroblast (sensu Vertebrata) (part of cerebral cortex))) [PMID 25474630]

2. activity of condensin complex (made of Ncapd2, Ncapg, Ncaph, Smc2, Smc4) [mutant phenotype: PMID 25474630]
   is causally upstream of or within step 3 (cell cycle) [mutant phenotype: PMID 25474630]

3. cell cycle
   occurs in: neuroblast (sensu Vertebrata) (part of cerebral cortex) [PMID 25474630]
   part of: cerebral cortex development [PMID 25474630]

4. activity of condensin complex (made of Ncapd3, Ncapg2, Ncaph2, Smc2, Smc4) [mutant phenotype: PMID 25474630]
   part of: cellular component organization (part of cerebral cortex development; occurs in cerebral cortex neuron; results in organization of chromocenter) [PMID 25474630]

Gene products: Ncapd2, Ncapd3, Ncapg, Ncapg2, Ncaph, Ncaph2, Smc2, Smc4

Model: mouse condensins in neuroblasts